Automatic matches of the figure's words to Homo sapiens gene names (unchecked): EGFR, GAB1, CDK2, PTPRH
Automatic matches of the figure's words to Mus musculus gene names (unchecked): Egfr, Gab1, Cdk2, Ptprh

Caption: Ordinarily, PTPRH is responsible for regulating EGFR signaling through dephosphorylation of tyrosine residues on the C-terminal tail of EGFR. We have shown PTPRH mutant mouse tumors and PTPRH KO human cells to have increased phosphorylation of EGFR, and subsequent increased activation of the PI3K/AKT pathway.
Paper: Elevated phosphorylation of EGFR in NSCLC due to mutations in PTPRH. Matthew R. Swiatnicki, et al. PLoS Genet. 2022 Sep;18(9):e1010362. PMC9477422, F7
Pathway figure: Ptprh mutant mouse tumors failing to dephosphorylate EGFR
